MNXR197083: reaction in the MetaNetX namespace

Reaction: 1,3,5,6-tetrahydroxyxanthone + an oxidized flavin + H2O = a reduced flavin + O2 + 1,3,5-trihydroxyxanthone
Not balanced or not checked.
Compounds:
- 1,3,5,6-tetrahydroxyxanthone (MNXM13833; metacycM:CPD-6886), C13H7O6, charge -1, SMILES O=C1C2=C(OC3=C1C(O)=CC([O-])=C3)C(O)=C(O)C=C2
- an oxidized flavin (MNXM729100; chebi:60531), C12H8N4O2*, charge -1, SMILES [*]N1C2=CC(C)=C(C)C=C2N=C2C(=O)[N-]C(=O)N=C21
- H2O (WATER; mnx:WATER), H2O, charge 0, SMILES [H]O[H]
- a reduced flavin (MNXM728238; chebi:62787), C12H11N4O2*, charge 0, SMILES [*]N1C2=CC(C)=C(C)C=C2NC2=C1NC(=O)NC2=O
- O2 (MNXM735438; chebi:15379), O2, charge 0, SMILES O=O
- 1,3,5-trihydroxyxanthone (MNXM7964; chebi:514), C13H8O5, charge 0, SMILES O=C1C2=CC=CC(O)=C2OC2=C1C(O)=CC(O)=C2
EC numbers: 1.14.14

The same reaction in each source database:
- MetaCyc RXN-7487: 1,3,5-trihydroxyxanthone + a reduced [NADPH-hemoprotein reductase] + dioxygen => 1,3,5,6-tetrahydroxyxanthone + an oxidized [NADPH-hemoprotein reductase] + H2O
